Text mining of the figure suggests these Homo sapiens genes: C2, CDC37, PDK1, PIN1

Caption: Following its biosynthesis, PKC is in an open and degradation-sensitive conformation in which all its regulatory modules are unmasked (species i). It is then processed by three ordered phosphorylations that depend on the binding of Hsp90 and Cdc37 (to a conserved PXXP motif in the kinase domain), the kinase complex mTORC2, and the activation loop kinase, PDK-1. Phosphorylation at these priming sites, the activation loop (magenta circle), the turn motif (orange circle) and the hydrophobic motif (green circle), promote PKC to adopt an autoinhibited conformation. Specifically, the Ca2+-sensing C2 domain (yellow) clamps the autoinhibitory pseudosubstrate segment (red) in the substrate-binding cavity of the kinase domain (cyan), and the diacyglycerol-sensing C1 domains (orange) become masked (species ii). The masking of the C1 domains, in particular, effectively prevents basal signaling in the absence of agonists. Agonists that bind Gq-coupled receptors (R) cause phospholipase C (PLC)-catalyzed hydrolysis of PIP2 generating diacylglycerol and Ca2+. This promotes Ca2+-dependent recruitment of PKC to the plasma membrane via engagement of the Ca2+-bound C2 domain (species iii), where PKC binds its membrane-embedded ligand, diacylglycerol, via primarily the C1B domain (species iv). This active PKC phosphorylates downstream substrates, with one function being to suppress oncogenic signaling via its inactivating phosphorylation of proteins such as Ras and the EGF receptor. PKC returns to the autoinhibited conformation following the decay of its second messengers. The kinetics of activation mirror those for the rise in intracellular Ca2+ and the kinetics of inactivation mirror those for the decay in diacylglycerol. Note the membrane-bound conformation of PKC is sensitive to dephosphorylation, with the first dephosphorylation event on the hydrophobic motif catalyzed by PHLPP; subsequent dephosphorylation by PP2A produces a fully dephosphorylated PKC that is degraded via a proteasomal pathway (species v). However, binding of Hsp70 to the dephosphorylated turn motif allows PKC to become rephosphorylated to sustain the signaling lifetime of the enzyme. Phorbol esters bind the C1B domain with two-orders of magnitude higher affinity than diacylglycerol and are not readily metabolized, trapping PKC in the open, phosphatase-sensitive conformation and resulting in chronic loss, or down-regulation, of PKC. Novel PKC isozymes are regulated by similar mechanisms except their C2 domain does not function as a Ca2+ or plasma membrane sensor, resulting in the localization of novel PKC isozymes primarily to the more abundant and diacylglycerol-rich Golgi membranes. Atypical PKC isozymes are activated upon binding to specific protein scaffolds that tether the pseudosubstrate out of the substrate-binding cavity. Proteins indicated in grey are key regulators of the steady-state levels of PKC: Hsp70, Hsp90, mTORC2, and PDK-1 function to increase the steady-state levels of PKC by permitting/catalyzing processing phosphorylations; Pin1 and the phosphatases PHLPP and PP2A function to decrease the steady-state levels of PKC by permitting/catalyzing the dephosphorylation of PKC. Targeting any of these proteins will disrupt the balance of PKC signaling. Inset shows the structure of the autoinhibited kinase domain of PKCβII, showing autoinhibitory pseudosubstrate locked in the substrate-binding cavity of the kinase domain (cyan) by the C2 domain (yellow); C-terminal tail is indicated in grey.
Paper: Protein Kinase C: Perfectly Balanced. Alexandra C. Newton. Crit Rev Biochem Mol Biol. ;53(2):208-230. PMC5901981, F3
Pathway figure: Protein Kinase C: Perfectly Balanced
